Ortholog: hemoglobin
KEGG ortholog K06886
Symbol: glbN

## Functional classification
* KEGG Orthology (KO) > Not Included in Pathway or Brite > Poorly characterized > General function prediction only

## Genes in model organisms
* Bacillus subtilis subsp. subtilis 168: yjbI
* Mycobacterium tuberculosis H37Rv: glbN, glbO
* Synechocystis sp. PCC 6803: glbN

## Cross-references
* COG: COG2346

## References
* Scott NL and Lecomte JT. Cloning, expression, purification, and preliminary characterization of a putative hemoglobin from the cyanobacterium Synechocystis sp. PCC 6803. Protein Sci 9:587-97 (2000) PMID:10752621 [Synechocystis]
* Choudhary ML et al. Open reading frame yjbI of Bacillus subtilis codes for truncated hemoglobin. Protein Expr Purif 41:363-72 (2005) doi:10.1016/j.pep.2005.02.022
